Organism: Homo sapiens

Regulation collected from pathway and interaction resources:
- PPP3CB (Serine/threonine-protein phosphatase 2B catalytic subunit beta isoform) activates [this gene product] [ACSN, Wang; PMID 11796223, 14627704, 14741051, 15036616, 16648474, 17593948, 17662023, 18235236, 19136967, 19608982, 2550447]
- CDK5 (Cyclin-dependent kinase 5) inhibits [this gene product] [PhosphoSite, REACH, RLIMS-P, SIGNOR, Sparser, iPTMnet; PMID 16356933, 30523159, 30699340, 19812325, 21741404, 22661957, 27199730, 27413575]
- MAPK7 (Mitogen-activated protein kinase 7) activates [this gene product] [HPRD, HPRD-phos, Lit-BM-17, PhosphoPoint, PhosphoSite, RLIMS-P, SIGNOR, Wang, dbPTM, iPTMnet, phosphoELM; PMID 10849446, 18669648, 18691976, 18767875, 20068231, 9753748, 16356933, 16964243]
- PPP3R2 (Calcineurin subunit B type 2) acts on [this gene product] [ACSN; PMID 11796223, 14627704, 14741051, 15036616, 16648474, 17593948, 17662023]
- MAPK14 (Mitogen-activated protein kinase 14) activates [this gene product] [HINT, Lit-BM-17, SIGNOR, SPIKE, Wang; PMID 33961781, 20936779, 26186194, 18026121, 21902831]
- EP300 (Histone acetyltransferase p300) activates [this gene product] [BioGRID, HPRD, SIGNOR, Wang; PMID 10825153, 11096067, 11796223]
- HDAC5 (Histone deacetylase 5) inhibits [this gene product] [HPRD, SIGNOR; PMID 10737771, 12896970, 11062529]
- CCND1+CDK4 complex inhibits [this gene product] [SIGNOR; PMID 21902831, 25733682]
- CDK4 (Cyclin-dependent kinase 4) inhibits [this gene product] [PhosphoSite, SIGNOR, iPTMnet; PMID 25733682, 21902831]
- HDAC4 (Histone deacetylase 4) inhibits [this gene product] [HPRD, SIGNOR; PMID 10523670, 10737771]
- NFATC2 (Nuclear factor of activated T-cells, cytoplasmic 2) activates [this gene product] [HPRD, SIGNOR, Wang; PMID 10944115, 11796223]
- YWHAQ (14-3-3 protein theta) activates [this gene product] [HPRD, Lit-BM-17, SIGNOR, SignaLink3; PMID 11433030, 23331499]
- CASP7 (Caspase-7) acts on [this gene product] [HPRD, HPRD-phos; PMID 11904443]
- CUL1+SKP1+SKP2 complex inhibits [this gene product] [SIGNOR; PMID 25733682]
- DYRK1A (Dual specificity tyrosine-phosphorylation-regulated kinase 1A) inhibits [this gene product] [PhosphoSite, REACH, SIGNOR; PMID 34109727]
- MAPK12 (Mitogen-activated protein kinase 12) activates [this gene product] [PhosphoSite, Wang; PMID 10849446]
- MIR17HG (Putative microRNA 17 host gene protein) inhibits [this gene product] [SPIKE; PMID 19666108]
- Signalling regulators without a cited paper, each activates [this gene product]: AKT1, MAPK11, MAPK13, PPP3CA, PPP3CC [Wang]
- Signalling regulators without a cited paper, each inhibits [this gene product]: ESRRA [Wang]
- Signalling regulators without a cited paper, each acts on [this gene product]: PRKACA [iPTMnet]
- AR (Androgen receptor) regulates transcription of [this gene product] [HTRIdb; PMID 20610535]
- ESR2 (Estrogen receptor beta) induces transcription of [this gene product] [HTRI, HTRIdb, DoRothEA confidence D; PMID 20034404]
- FOXP3 (Forkhead box protein P3) regulates transcription of [this gene product] [HTRIdb; PMID 20554955]
- HDAC7 (Histone deacetylase 7) represses transcription of [this gene product] [TRRUST; PMID 11585834]
- JUN (Transcription factor Jun) induces transcription of [this gene product] [TRRUST, DoRothEA confidence D; PMID 12054430]
- STAT6 (Signal transducer and activator of transcription 6) regulates transcription of [this gene product] [PAZAR; PMID 21828071]
- hsa-miR-122a;hsa-miR-122 targets the mRNA of [this gene product] [miRTarBase; PMID 24390737, 27109478]
- hsa-miR-17-5p targets the mRNA of [this gene product] [miRTarBase; PMID 19666108]
- hsa-miR-20;hsa-miR-20a targets the mRNA of [this gene product] [miRTarBase; PMID 19666108]
- Phosphorylation at Ser98 by CDK4 [PhosphoSite, SIGNOR; PMID 25733682]; CCND1 [PhosphoSite, SIGNOR; PMID 25733682]
- Phosphorylation at Ser110 by CDK4 [PhosphoSite, SIGNOR; PMID 25733682]; CCND1 [PhosphoSite, SIGNOR; PMID 25733682]
- Phosphorylation at Ser180 by MAPK7 [HPRD, KEA, PhosphoSite, SIGNOR, dbPTM, phosphoELM; PMID 10849446, 18669648, 18691976, 18767875, 20068231, 16964243]; MAPK12 [KEA; PMID 10849446]
- Phosphorylation at Ser251 by DYRK1A [PhosphoSite, REACH, SIGNOR; PMID 34109727]
- Cleavage at Asp288 by CASP7 [HPRD; PMID 11904443]
- Phosphorylation at Ser444 by CDK5 [PhosphoSite, REACH, RLIMS-P, SIGNOR, Sparser; PMID 16356933, 19812325, 21741404, 22661957, 27199730, 27413575]
- Binding partners, no direction known: CABIN1 [Cui2007, HINT, HPRD, Wang; PMID 10531067, 15902271]; COPS5 [SPIKE; PMID 20936779]; HDAC1 [Cui2007, Wang]; HDAC2 [Cui2007, Wang]; [this gene product] [HINT, HPRD; PMID 35544603, 38492719, 9858528]

Intercellular roles and location: intracellular, transmembrane
NetPath pathways: Gastrin
SignaLink pathways: Receptor tyrosine kinase

Target: MEF2D
Identifier: Q14814
Protein name: Myocyte-specific enhancer factor 2D